A lipid-related gene of Saccharomyces cerevisiae S288c (LIPID MAPS Proteome Database).

EC Number: 3.1.3.16
Catalytic Activity: [a protein]-serine/threonine phosphate + H(2)O = [a protein]-serine/threonine + phosphate.
Cofactor: Name=Mn(2+); Xref=ChEBI:CHEBI:29035; Evidence={ECO:0000250}; Note=Binds 2 manganese ions per subunit. {ECO:0000250};
Function: Exact function not known, phosphatase 2A performs an essential cellular function.
Ptm: Reversibly methyl esterified on Leu-369 by leucine carboxyl methyltransferase 1 (PPM1) and protein phosphatase methylesterase 1 (PPE1). Carboxyl methylation influences the affinity of the catalytic subunit for the different regulatory subunits, thereby modulating the PP2A holoenzyme's substrate specificity, enzyme activity and cellular localization. {ECO:0000269 PubMed:11060018, ECO:0000269 PubMed:11697862}.
Similarity: Belongs to the PPP phosphatase family. PP-2A subfamily. {ECO:0000305}.
Subunit: Inactivated in a complex with phosphatase methylesterase PPE1 (PP2Ai). Interacts with phosphatase 2A activator RRD2, which can reactivate PP2Ai by dissociating the catalytic subunit from the complex. Forms a ternary complex with RRD2-TAP42. {ECO:0000269 PubMed:14551259, ECO:0000269 PubMed:15447631, ECO:0000269 PubMed:15689491}.
KEGG pathways: Cell cycle - yeast; Meiosis - yeast; mRNA surveillance pathway
Reactome pathways: ERKs are inactivated
GO function: metal ion binding (IEA); protein serine/threonine phosphatase activity (IMP)
GO process: actin filament organization (TAS); budding cell bud growth (TAS); mitotic spindle assembly checkpoint (IPI); protein dephosphorylation (TAS); regulation of translation (IPI); G1/S transition of mitotic cell cycle (IGI)
GO component: protein phosphatase type 2A complex (IDA)
Domains: Calcineurin-like phosphoesterase domain, apaH type; Metallo-dependent phosphatase-like; Serine/threonine-specific protein phosphatase/bis(5-nucleosyl)-tetraphosphatase

This is PPH21, phosphoprotein phosphatase 2A catalytic subunit PPH21 (Saccharomyces cerevisiae S288c).